MNXR129662: aldose reductase

Reaction: 5-Thio-D-glucose (MNXM166573) + NADPH (MNXM738702) = 5-Thio-D-sorbitol (MNXM166574) + NADP(+) (MNXM5)
Not balanced or not checked.
Compounds:
- 5-Thio-D-glucose (MNXM166573; sabiorkM:25255), C6H12O5S, charge 0, SMILES O=C[C@H](O)[C@@H](O)[C@H](O)[C@H](S)CO
- NADPH (MNXM738702; chebi:57783), C21H26N7O17P3, charge -4, SMILES NC(=O)C1=CN([C@@H]2O[C@H](COP(=O)([O-])OP(=O)([O-])OC[C@H]3O[C@@H](N4C=NC5=C4N=CN=C5N)[C@H](OP(=O)([O-])[O-])[C@@H]3O)[C@@H](O)[C@H]2O)C=CC1
- 5-Thio-D-sorbitol (MNXM166574; sabiorkM:25235)
- NADP(+) (MNXM5; chebi:58349), C21H25N7O17P3, charge -3, SMILES NC(=O)C1=CC=C[N+]([C@@H]2O[C@H](COP(=O)([O-])OP(=O)([O-])OC[C@H]3O[C@@H](N4C=NC5=C4N=CN=C5N)[C@H](OP(=O)([O-])[O-])[C@@H]3O)[C@@H](O)[C@H]2O)=C1
EC numbers: 1.1.1.21 (aldose reductase)

The same reaction in each source database:
- SABIO-RK 10376: H+ + NADPH + 5-Thio-D-glucose = NADP+ + 5-Thio-D-sorbitol
